Compound: (-)-Tortuosamine
KEGG compound C12260
Also called: Tortuosamine

## Properties
- Formula: C20H26N2O2
- Exact mass: 326.1994
- Mol weight: 326.43

## Cross-references
- PubChem: 14405
- ChEBI: 31030
- KNApSAcK: C00027613
- NIKKAJI: J997.939E
